Candidate Homo sapiens genes, from OCR of the figure and alias matching: SIRPA, MUC5AC, MAPK3, MAPK1, MAPK14, MAPK8, MAPK11, MAPK13, MAPK12, MAPK9, MAPK10, NFKB1, NFKB2, REL, RELA, RELB

Caption: . The schematic of the signaling pathway of BIT-induced MUC5AC expression. BIT induced MUC5AC expression via the activation of ERK1/2, p38, and NF-κB in human airway epithelial cells.
Paper: Benzisothiazolinone upregulates the MUC5AC expression via ERK1/2, p38, and NF-κB pathways in airway epithelial cells. Soyoung Kwak, et al. Toxicol Res (Camb). 2019 Sep 1;8(5):704-710. PMC6762011, F5
Pathway figure: Benzisothiazolinone upregulates the MUC5AC expression via ERK1/2, p38, and NFKB pathways in airway epithelial cells
